Caption: Molecular pathways of efferocytosis in cardiovascular pathology. MFG-E8 binds integrin αvβ3 to PS located on the surface of apoptotic cells, but its expression is reduced in the mid- to late stages of atherosclerosis development. MFGE8 can bind directly to TG2, which is essential for cholesterol transport reversal and the prevention of plaque progression. Furthermore, C1q promotes macrophage viability by reducing the levels of active caspase-3 protein and PARP-1. Additionally, it has the potential to augment phagocytosis through the regulation of oxidized or acetylated LDL, enhance the functionality of cytosolic cells, and impede the progression of atherosclerosis. LRP1, together with its co-receptor CRT, enhances phagocytosis of apoptotic cells by acting on PS
Paper: Efferocytosis: The Silent Guardian of Tissue Homeostasis and Cardiovascular Health. Wenting Peng, et al. J Cardiovasc Dev Dis. 2026 Jan;13(1). PMC12841828, F3
Pathway figure: Molecular pathways of efferocytosis in cardiovascular pathology
